Complex: Interleukin-17C complex
Organism: Homo sapiens
Complex Portal accession: CPX-9305
Also called: Cytokine CX2 complex
Assembly: Homodimer

Member of the interleukin-17 (IL17) family which consists of six structurally related cytokines: IL17A (CPX-9301), IL17B (CPX-9302), IL17C (this complex), IL17D, IL25 (CPX-9306) and IL17F (CPX-9303) IL17C is predominantly produced by non-immune cells such as colonic and lung epithelial cells, keratinocytes and smooth muscle cells. IL17C production is up-regulated in pethelial cells at an early stage in several diseases. Unrestrained IL17C signalling is associated with autoimmune diseases and cancer progression, but it is also crucial for protection from fungal and bacterial infections such as Pseudomonas aeruginosa. IL17C is induced under hypoxic and hyperglycemic conditions and is thought to drive a pathogenic inflammatory response in kidney disease. IL17C may also be involved in the development of atherosclerosis, COPD and cystic fibrosis.

Properties: IL17C shares approximately 27% amino acid identity with the prototype, IL17A. IL17C mediates its functions through binding to IL17RA and IL17RE (CPX-9207). Each protein chain of the dimer consists of two beta-hairpins Strands 1 and 2 of each molecule form the external beta-hairpin, and strands 3 and 4 the internal beta-hairpin which forms a major part of the dimer interface. The unstructured N-terminal region of one chain is tethered to the second beta-hairpin of the adjacent chain by two conserved interchain disulphide bonds.

Gene Ontology: extracellular space (GO:0005615); T-helper 17 type immune response (GO:0072538); interleukin-17 receptor activity (GO:0030368)

Components:
IL17C (Interleukin-17C, UniProt Q9P0M4), 2 copies

Disease: Acute kidney tubular necrosis [EFO:1000794]:Acute kidney failure resulting from destruction of EPITHELIAL CELLS of the KIDNEY TUBULES. It is commonly attributed to exposure to toxic agents or renal ISCHEMIA following severe TRAUMA. Hypoxia and hyperglycemia is thought to induce IL-17C up-regulation with an elevation in the secretion of pro-inflammatory cytokines resulting in an inflammatory response interplay between tubular epithelium and the immune system to drive a pathogenic inflammatory response.
Reactome: R-HSA-448410
Evidence: biological system reconstruction evidence based on inference from background scientific knowledge used in manual assertion (ECO:0005547)
References: PMID 34293699, PMID 32174926, PMID 37263138, PMID 30356086, PMID 28254169